Pathway: (R)-pantothenate biosynthesis
Organism: Synechococcus sp. (strain RCC307)

Class: Cofactor biosynthesis

Sub-pathway: (R)-pantoate from 3-methyl-2-oxobutanoate
Step 1 of 2: 3-methyl-2-oxobutanoate hydroxymethyltransferase, gene panB (SynRCC307_0599), UniProt A5GRJ3, EC 2.1.2.11
  (6R)-5,10-methylene-5,6,7,8-tetrahydrofolate + 3-methyl-2-oxobutanoate + H2O = 2-dehydropantoate + (6S)-5,6,7,8-tetrahydrofolate [RHEA:11824]
  Cofactors: Mg(2+)
  Location: Cytoplasm
  Evidence for the pathway: by sequence model

Sub-pathway: (R)-pantothenate from (R)-pantoate and beta-alanine
Step 1 of 1: Bifunctional pantoate ligase/cytidylate kinase, gene panC/cmk (SynRCC307_2069), UniProt A5GVR3, EC 6.3.2.1, 2.7.4.25
  (R)-pantoate + beta-alanine + ATP = (R)-pantothenate + AMP + diphosphate + H(+) [RHEA:10912]
  CMP + ATP = CDP + ADP [RHEA:11600]
  dCMP + ATP = dCDP + ADP [RHEA:25094]
  Location: Cytoplasm
  Function: Catalyzes the condensation of pantoate with beta-alanine in an ATP-dependent reaction via a pantoyl-adenylate intermediate.
  Function: Catalyzes the transfer of a phosphate group from ATP to either CMP or dCMP to form CDP or dCDP and ADP, respectively.
  Evidence for the pathway: by sequence model
